NXF3 (nuclear RNA export factor 3)
Signalling relations curated in SPIKE. Organism: Homo sapiens.

- Interacts with: NXT2 (IP) [PMID 16189514]; NXT1 (IP) [PMID 16189514]